MNXR143016: Lanthionine exchange

Reaction: meso-lanthionine (MNXM1137667) [side 1] = meso-lanthionine (MNXM1137667) [side 2]
Mass and charge balanced. Transport between compartments.
Compounds:
- meso-lanthionine (MNXM1137667; chebi:25205), C6H12N2O4S, charge 0, SMILES N[C@H](CSC[C@H](N)C(=O)O)C(=O)O

The same reaction in each source database:
- BiGG EX_lanth_e (Lanthionine exchange): Lanthionine C6H12N2O4S [model boundary] = Lanthionine C6H12N2O4S [extracellular]
